Reaction: beta-L-Rha-(1->6)-beta-D-Glc-(1->6)-alpha-D-Glc-(1->4)-beta-GlcA-(1->2)-6-O-Ac-alpha-D-Man-(1->3)-beta-D-Glc-(1->4)-6-O-Ac-alpha-D-Glc-PP-Und (MNXM13297) = di-trans,octa-cis-undecaprenyl diphosphate (MNXM1364683) + Acetan (MNXM729636)
Not balanced or not checked.
Compounds:
- beta-L-Rha-(1->6)-beta-D-Glc-(1->6)-alpha-D-Glc-(1->4)-beta-GlcA-(1->2)-6-O-Ac-alpha-D-Man-(1->3)-beta-D-Glc-(1->4)-6-O-Ac-alpha-D-Glc-PP-Und (MNXM13297; metacycM:CPD-12788), C101H161O44P2, charge -3, SMILES C/C=C(/C)CC/C=C(/C)CC/C=C(/C)CC/C=C(/C)CC/C=C(/C)CC/C=C(/C)CC/C=C(/C)CC/C=C(/C)CC/C=C(\C)CC/C=C(\C)CC/C=C(\C)COP(=O)([O-])OP(=O)([O-])O[C@H]1O[C@H](COC(C)=O)[C@@H](O[C@@H]2O[C@H](CO)[C@@H](O)[C@H](O[C@H]3O[C@H](COC(C)=O)[C@@H](O)[C@H](O)[C@@H]3O[C@@H]3O[C@H](C(=O)[O-])[C@@H](O[C@H]4O[C@H](CO[C@@H]5O[C@H](CO[C@@H]6O[C@@H](C)[C@H](O)[C@@H](O)[C@H]6O)[C@@H](O)[C@H](O)[C@H]5O)[C@@H](O)[C@H](O)[C@H]4O)[C@H](O)[C@H]3O)[C@H]2O)[C@H](O)[C@H]1O
- di-trans,octa-cis-undecaprenyl diphosphate (MNXM1364683; chebi:58405), C55H89O7P2, charge -3, SMILES CC(C)=CCC/C(C)=C/CC/C(C)=C/CC/C(C)=C\CC/C(C)=C\CC/C(C)=C\CC/C(C)=C\CC/C(C)=C\CC/C(C)=C\CC/C(C)=C\CC/C(C)=C\COP(=O)([O-])OP(=O)([O-])[O-]
- Acetan (MNXM729636; seedM:cpd22292), C138H213O112*2, charge -3, SMILES [*]O[C@H]1O[C@H](COC(C)=O)[C@@H](O[C@@H]2O[C@H](CO)[C@@H](O[C@H]3O[C@H](COC(C)=O)[C@@H](O[C@@H]4O[C@H](CO)[C@@H](O[C@H]5O[C@H](COC(C)=O)[C@@H](O[C@@H]6O[C@H](CO)[C@@H](O[*])[C@H](O[C@H]7O[C@H](COC(C)=O)[C@@H](O)[C@H](O)[C@@H]7O[C@@H]7O[C@H](C(=O)[O-])[C@@H](O[C@H]8O[C@H](CO[C@@H]9O[C@H](CO[C@@H]%10O[C@@H](C)[C@H](O)[C@@H](O)[C@H]%10O)[C@@H](O)[C@H](O)[C@H]9O)[C@@H](O)[C@H](O)[C@H]8O)[C@H](O)[C@H]7O)[C@H]6O)[C@H](O)[C@H]5O)[C@H](O[C@H]5O[C@H](COC(C)=O)[C@@H](O)[C@H](O)[C@@H]5O[C@@H]5O[C@H](C(=O)[O-])[C@@H](O[C@H]6O[C@H](CO[C@@H]7O[C@H](CO[C@@H]8O[C@@H](C)[C@H](O)[C@@H](O)[C@H]8O)[C@@H](O)[C@H](O)[C@H]7O)[C@@H](O)[C@H](O)[C@H]6O)[C@H](O)[C@H]5O)[C@H]4O)[C@H](O)[C@H]3O)[C@H](O[C@H]3O[C@H](COC(C)=O)[C@@H](O)[C@H](O)[C@@H]3O[C@@H]3O[C@H](C(=O)[O-])[C@@H](O[C@H]4O[C@H](CO[C@@H]5O[C@H](CO[C@@H]6O[C@@H](C)[C@H](O)[C@@H](O)[C@H]6O)[C@@H](O)[C@H](O)[C@H]5O)[C@@H](O)[C@H](O)[C@H]4O)[C@H](O)[C@H]3O)[C@H]2O)[C@H](O)[C@H]1O

The same reaction in each source database:
- ModelSEED: L-Rha-beta-(1,6)-Glc-beta-(1,6)-Glc-alpha-(1,4)-GlcA-beta-(1,2)-NAc-D-Man-alpha-(1,3)-D-Glc-beta-(1,4)-Nac-Glc-alpha-1-diphosphoundecaprenol = Bactoprenyl diphosphate + Acetan

Names: RXN-11810.c

Source identifiers: ModelSEED rxn22162
MetaNetX MNXR176176
